# D-serine dehydratase (dsdA, PA3357); also called D-serine deaminase, DSD

Organism: Pseudomonas aeruginosa PAO1
General function: Involved in D-serine ammonia-lyase activity
Specific function: D-serine = pyruvate + NH(3)

## Pathways
Glycine, serine and threonine metabolism (pae00260)

## Metabolites
2-Aminoacrylic acid; Ammonia; Ammonium; D-Serine; Hydrogen ion; Pyruvic acid; Water

## Gene Ontology
Function: ammonia-lyase activity; binding; carbon-nitrogen lyase activity; catalytic activity; cofactor binding; D-serine ammonia-lyase activity; lyase activity; pyridoxal phosphate binding
Process: cellular amino acid and derivative metabolic process; cellular amino acid metabolic process; cellular metabolic process; D-amino acid metabolic process; metabolic process